# PTS system, galactosamine-specific II component
KEGG module M00287
Type: Structural complex
This entry has been withdrawn from the current release.

[Required orthologs, block by block]
(1) complex of N-acetylgalactosamine PTS system EIIA component (agaF, K02744) + galactosamine PTS system EIIB component (agaB, K10984) + galactosamine PTS system EIIC component (agaC, K10985) + galactosamine PTS system EIID component (agaD, K10986) Genes: E. coli agaB, agaC, agaD.

[Logical definition]
K02744+K10984+K10985+K10986
